diisodecyl phthalate
Rattus norvegicus, Comparative Toxicogenomics Database, MeSH C042080

Diisodecyl phthalate results in decreased expression of mRNA:
- Cyp11a1, Hsd17b3, Insl3, Sox9, Star (PMID 32387388)
- Cyp11b2, Hsd3b3, Scarb1 (PMID 33983380)
- Wnt7a (PMID 22112501)

Diisodecyl phthalate results in decreased expression of protein:
- Cyp11a1, Hsd17b3, Sox9, Star (PMID 32387388)

Diisodecyl phthalate results in increased expression of mRNA:
- Slc5a5 (PMID 16257484)

Effects on cell and tissue processes:
- diisodecyl phthalate results in increased cell aggregation, in Fetus, Leydig Cells (PMID 32387388)
- diisodecyl phthalate affects spermatogenesis, in Fetus, Testis (PMID 32387388)
- diisodecyl phthalate affects testosterone biosynthetic process, in Serum (PMID 32387388)
- [diisodecyl phthalate affects testosterone biosynthetic process] which results in decreased abundance of Testosterone, in Serum (PMID 32387388)
